GPX7: innate immunity interactions
Curated in InnateDB. Organism: Homo sapiens.

- ASNA1 interacts with GPX7 (physical association). two hybrid, PMID 25416956